Lrp2bp (MGI:MGI:1914870)
GO-CAM causal activity model. Organism: Mus musculus.

Annotated activities:
- Lrp2bp has no recorded biological process [GO_REF:0000015]
Other statements:
- Lrp2bp (located in cytoplasm) [PMID 12508107]